An enzyme

Reaction:
* CTP + phosphocholine = diphosphate + CDP-choline

Reactions in KEGG:
* CTP + N-Trimethyl-2-aminoethylphosphonate <=> Diphosphate + CMP-N-trimethyl-2-aminoethylphosphonate (R02590)
* CTP + Choline phosphate <=> Diphosphate + CDP-choline (R01890)

Substrates:
* CTP; phosphocholine

Products:
* diphosphate; CDP-choline

Pathways:
* Phosphonate and phosphinate metabolism (map00440)
* Teichoic acid biosynthesis (map00552)
* Glycerophospholipid metabolism (map00564)
* Metabolic pathways (map01100)

This enzyme is choline-phosphate cytidylyltransferase.
EC 2.7.7.15
Class: Transferases > Transferring phosphorus-containing groups > Nucleotidyltransferases
Systematic name: CTP:phosphocholine cytidylyltransferase
Also called: phosphorylcholine transferase; CDP-choline pyrophosphorylase; CDP-choline synthetase; choline phosphate cytidylyltransferase; CTP-phosphocholine cytidylyltransferase; CTP:phosphorylcholine cytidylyltransferase; cytidine diphosphocholine pyrophosphorylase; phosphocholine cytidylyltransferase; phosphorylcholine cytidylyltransferase; phosphorylcholine:CTP cytidylyltransferase

Orthologs:
* choline-phosphate cytidylyltransferase (licC, K25658)
* choline-phosphate cytidylyltransferase (PCYT1, K00968): human PCYT1A, PCYT1B; budding yeast PCT1; Arabidopsis CCT1, CCT2

History:
* EC 2.7.7.15 created 1961

References:
* BORKENHAGEN LF and KENNEDY EP. The enzymatic synthesis of cytidine diphosphate choline. J Biol Chem 227:951-62 (1957) PMID:13463016
* KENNEDY EP and WEISS SB. The function of cytidine coenzymes in the biosynthesis of phospholipides. J Biol Chem 222:193-214 (1956) PMID:13366993
* BANKS J and WILLIAMS-ASHMAN HG. Participation of cytidine coenzymes in the metabolism of choline by seminal vesicle. J Biol Chem 223:509-21 (1956) PMID:13376620
